Melanoma signaling pathway
Profile of selumetinib and its potential in the treatment of melanoma. Dae Won Kim, et al. Onco Targets Ther. 2014;7:1631-1639. PMC4179759, F1

Automatic matches of the figure's words to Homo sapiens gene names (unchecked): NRAS, BRAF, PTEN
Automatic matches of the figure's words to Mus musculus gene names (unchecked): Nras, Braf, Pten
